MNXR96582: Cyclic Electron Flow

Reaction: 2 PMF (MNXM01) [side 1] + 2 Plastocyanin(Cu+) (MNXM145921) [side 1] + an oxidized ferredoxin [iron-sulfur] cluster (MNXM178) [side 1] = 2 PMF (MNXM01) [side 2] + 2 Plastocyanin(Cu2+) (MNXM145922) [side 1] + a reduced ferredoxin [iron-sulfur] cluster (MNXM169) [side 1]
Not balanced or not checked. Transport between compartments.
Compounds:
- PMF (MNXM01; mnx:PMF), H, charge 1, SMILES [H+]
- Plastocyanin(Cu+) (MNXM145921; biggM:pcrd)
- an oxidized ferredoxin [iron-sulfur] cluster (MNXM178; metacycM:Oxidized-ferredoxins), Fe2S2*8, charge 2, SMILES [*][*][Fe+3]1([*][*])[S-2][Fe+3]([*][*])([*][*])[S-2]1
- Plastocyanin(Cu2+) (MNXM145922; biggM:pcox)
- a reduced ferredoxin [iron-sulfur] cluster (MNXM169; metacycM:Reduced-ferredoxins), Fe2S2*8, charge 1, SMILES [*][*][Fe+2]1([*][*])[S-2][Fe+3]([*][*])([*][*])[S-2]1

The same reaction in each source database:
- BiGG CEF (Cyclic Electron Flow): 4 H+ [u] + 2 Plastocyanin(Cu+) [u] + Oxidized ferredoxin [u] = 2 Plastocyanin(Cu2+) [u] + Reduced ferredoxin [u] + 2 H+ [chloroplast]
